Reactions and enzymes of one metabolic pathway
1. UDPglucose + quercetin = UDP + quercetin 3-O-glucoside
   enzyme: anthocyanidin 3-O-glucosyltransferase (EC 2.4.1.115); cinnamate beta-D-glucosyltransferase (EC 2.4.1.177) [Arabidopsis thaliana UGT84A1, UGT84A3, UGT84A4]; flavanone 7-O-beta-glucosyltransferase (EC 2.4.1.185) [Homo sapiens UGT3A2; Mus musculus Ugt3a2]; phenol beta-glucosyltransferase (EC 2.4.1.35); phlorizin synthase (EC 2.4.1.357); NDP-glycosyltransferase (EC 2.4.1.384) [Bacillus subtilis subsp. subtilis str. 168 yjiC]; flavonol 3-O-glucosyltransferase (EC 2.4.1.91) [Arabidopsis thaliana UGT71B1, UGT71C1, UGT71C4, UGT71D1, UGT73B3, UGT73B4, UGT73B5, UGT78D2, UGT76E12, UGT89B1]
   note: flavonol 3-O-glucosyltransferase; natural substrates
   ids: KEGG R02158; MetaCyc RXN1F-462; SABIO-RK 13061; BRENDA BS323087,BS445961
2. UDP-alpha-D-glucose + quercetin-3-O-beta-D-glucoside = quercetin-3-gentiobioside + UDP
   enzyme:  (EC 2.4.1)
   note: natural substrates
   ids: MetaCyc RXN-13797
3. UDP-alpha-D-glucose + quercetin-3-gentiobioside = quercetin-3-gentiotrioside + UDP + H+
   enzyme:  (EC 2.4.1)
   note: natural substrates
   ids: MetaCyc RXN-13798
4. UDP-alpha-D-glucose + quercetin-3-gentiotrioside = quercetin-3-gentiotetraside + UDP + H+
   enzyme:  (EC 2.4.1)
   note: natural substrates
   ids: MetaCyc RXN-13799
Gene names in square brackets are Swiss-Prot proteins with that EC number.

Pathway: quercetin gentiotetraside biosynthesis (MetaCyc pathway; reactions matched in BKMS-react)